Reaction: 50 UDP (MNXM1102128) + Diglucosyl-diacylglycerol (SA) 2 (MNXM92278) = 50 UDP-alpha-D-glucose (MNXM1364019) + 3-D-Glucosyl-1,2-diacylglycerol (MNXM726132)
Not balanced or not checked.
Compounds:
- UDP (MNXM1102128; chebi:58223), C9H11N2O12P2, charge -3, SMILES O=C1C=CN([C@@H]2O[C@H](COP(=O)([O-])OP(=O)([O-])[O-])[C@@H](O)[C@H]2O)C(=O)N1
- Diglucosyl-diacylglycerol (SA) 2 (MNXM92278; biggM:dgdcg_SA2)
- UDP-alpha-D-glucose (MNXM1364019; chebi:58885), C15H22N2O17P2, charge -2, SMILES O=C1C=CN([C@@H]2O[C@H](COP(=O)([O-])OP(=O)([O-])O[C@H]3O[C@H](CO)[C@@H](O)[C@H](O)[C@H]3O)[C@@H](O)[C@H]2O)C(=O)N1
- 3-D-Glucosyl-1,2-diacylglycerol (MNXM726132; biggM:3g12dgr_SA2)

The same reaction in each source database:
- BiGG: 50 UDP C9H11N2O12P2 + Diglucosyl-diacylglycerol (SA) 2 = 50 UDPglucose + 3-D-Glucosyl-1,2-diacylglycerol

Names: UDPglucose:3g12dgr 3-D-glucosyltransferase 2

Source identifiers: BiGG UDPG3g12dgrGT_SA2
MetaNetX MNXR152251
